# Lyssavirus nucleoprotein
KEGG ortholog K25342
Symbol: N

Pathways
* Viral replication (map03240)
* Virion - Ebolavirus, Lyssavirus and Morbillivirus (map03265)

Functional classification
* KEGG Orthology (KO) > Brite Hierarchies > Viral protein families > Viral proteins
* Viral proteins > -ssRNA viruses > Lyssavirus

References
* Tordo N et al. Primary structure of leader RNA and nucleoprotein genes of the rabies genome: segmented homology with VSV. Nucleic Acids Res 14:2671-83 (1986) PMID:3008096
